MicroRNAs in oral cancer progression
Molecular Mechanisms in the Carcinogenesis of Oral Squamous Cell Carcinoma: A Literature Review. Laertty Garcia de Sousa Cabral, et al. Biomolecules. 2025 May;15(5). PMC12109257, F6

Role of microRNAs in oral cancer progression. The transcription of miRNA genes by RNA polymerase II leads to the formation of primary miRNAs (pri-miRNAs), which undergo processing by the DROSHA/DGCR8 complex into precursor miRNAs (pre-miRNAs). Exportin-5 (XPO5) transports pre-miRNAs to the cytoplasm, where DICER and TRBP further process them into mature miRNAs. The mature miRNAs associate with the RNA-induced silencing complex (RISC), guiding the complex to target mRNA for degradation or translational repression. Mutations affecting key components of this pathway, including the binding sites of target mRNAs or alterations in regulatory elements such as EGFR and transcription factors like MYC and ETS1/ELK1, contribute to the dysregulation of gene expression and promote oral cancer development

Possible Homo sapiens genes, matched automatically to the figure's text: DROSHA, DGCR8, ETS1, ELK1, AGO2, EGFR, MYC, RAN
